EC 2.4.1.5: dextransucrase (BRENDA) (part 3 of 9)
Reaction: Sucrose + [(1->6)-alpha-D-glucosyl]n = D-fructose + [(1->6)-alpha-D-glucosyl]n+1
kcat/KM in Leuconostoc mesenteroides: 2.5 mM-1 s-1 for sucrose (pH 5.2, 25°C, recombinant mutant D460M/H463Y/T464M/S512C) [Irague 2013]; 2.9 mM-1 s-1 for sucrose (pH 5.2, 25°C, recombinant mutant F353T) [Irague 2013]; 8.3 mM-1 s-1 for sucrose (pH 5.2, 25°C, recombinant mutant D460A/H463S/T464L) [Irague 2013]; 11.1 mM-1 s-1 for sucrose (pH 5.2, 25°C, recombinant mutant H463R/T464D/S512T) [Irague 2013]; 53.1 mM-1 s-1 for sucrose (pH 5.2, 25°C, recombinant mutant S512C) [Irague 2013]; 57.3 mM-1 s-1 for sucrose (pH 5.2, 25°C, recombinant mutant F353W) [Irague 2013]; 88.4 mM-1 s-1 for sucrose (pH 5.2, 25°C, recombinant mutant H463R/T464V/S512T) [Irague 2013]
Specific activity in Leuconostoc mesenteroides: 90-170 µmol/min/mg [Miller 1986a]; 72.1 µmol/min/mg [Kobayashi 1980]; 250 µmol/min/mg (enzyme II) [Kobayashi 1975]; 141 µmol/min/mg (155000 Da enzyme form) [Argueello-Morales 2005]; 145 µmol/min/mg (170000 Da precursor) [Argueello-Morales 2005]; 23.8 µmol/min/mg (enzyme purified by the phase-partition using PEG 400) [Nigam 2006]; 42.1 µmol/min/mg (enzyme purified by the phase-partition using PEG 600) [Nigam 2006]; 54 µmol/min/mg (cellobio-oligosaccharides synthesis) [Kim 2008]; 35.3 µmol/min/mg (purified native enzyme) [Purama 2008a]; 0.012 µmol/min/mg (purified recombinant mutant DRN4) [Nam 2008]; 0.027 µmol/min/mg (purified recombinant mutant DRN2) [Nam 2008]; 0.037 µmol/min/mg (purified recombinant wild-type DSRB742) [Nam 2008]; 0.185 µmol/min/mg (purified recombinant mutant DRN3) [Nam 2008]; 0.287 µmol/min/mg (purified recombinant mutant DRN1) [Nam 2008]; dextran binding capacity of recombinant wild-type and truncated mutant C-terminal domain GBD-7, overview [Suwannarangsee 2007]; substrate specificity of recombinant enzymes, overview [Iliev 2008]; 97.37 µmol/min/mg (recombinant enzyme in crude enzyme extract) [Yalin 2008]; mutant activities [Kang 2008]; 13.9 µmol/min/mg (purified recombinant wild-type DSRBCB4) [Kang 2008]; Vmax with 1'-beta-D-fructofuranosyl alpha-acarbose is 0.0085 mM/min*mg protein [Nam 2009]; 120.1 U/ml, recombinant dextransucrase activity of recombinant DSXR chimeric enzyme, pH 5.8, 28°C [Ryu 2010]; 1.2 µmol/min/mg (purified recombinant chimeric DSXR, dextransucrase activity, pH 5.8, 28°C) [Ryu 2010]; 21 U/ml, pH 5.2, 30°C [Vettori 2012]; 89 U/ml, pH 5.2, 30°C [Vettori 2012]; dextransucrae activity in different strains, i.e. KIBGE IB-06, KIBGE IB-07, KIBGE IB-08, KIBGE IB-09, KIBGE IB-10, KIBGE IB-11, KIBGE IB-12, KIBGE IB-13, KIBGE IB-19, and KIBGE IB-22, all isolated from different sources, phylogenetic tree, overview. Strain KIBGE IB-22 exhibits the highest enzyme activity [Siddiqui 2013]; 31.3 µmol/min/mg (partially purified wild-type enzyme, pH 4.5, 30°C) [Siddiqui 2013]; 173.2 µmol/min/mg (partially purified mutant enzyme, pH 5.0, 35°C) [Siddiqui 2013]; 23 µmol/min/mg (purified enzyme, pH 5.4, 30°C) [Purama 2010]; 0.4 µmol/min/mg (commercial preparation, pH 5.2, 30°C) [Diez-Municio 2012]; 10.83 µmol/min/mg (30°C, purified enzyme, at start of incubation, the reaction medium has pH 7.0) [Ghai 2015]; 20.83 µmol/min/mg (30°C, purified enzyme, after 108 h of incubation, the reaction medium shows a pH of 4.0 from initially pH 7.0) [Ghai 2015]
Specific activity in Leuconostoc mesenteroides: 73.31 µmol/min/mg (30°C, purified enzyme, after 60 h of incubation, the reaction medium shows a pH of 5.5 from initially pH 7.0) [Ghai 2015]; 335.1 µmol/min/mg (pH 5, 30°C) [Florez Guzman 2018]
Function in Leuconostoc mesenteroides: evolution (sequence comparisons of enzyme DsrE563 and enzyme DsrE, the enzymes show differences in the sequence but similar properties) [Kang 2013]; the glucan-binding domain is important for both enzyme expression and dextransucrase activity [Kang 2013]; lactulosucrose can be an excellent candidate for an emerging bioactive oligosaccharide with potential pharmaceutical and food applications. Having lactulose as a core structure, lactulosucrose might possess the beneficial properties attributed to lactulose, such as the selective stimulation of beneficial bacteria in the large intestine and the regulation of intestinal transit time. Galacto-oligosaccharides derived from lactulose have enhanced functional properties as compared to galactooligosaccharides derived from lactose. Lactulosucrose can exert different or improved biological activities as compared to lactosucrose [Diez-Municio 2012]; evolution (the enzyme belongs to the glycoside-hydrolase family 70, sequence and structural analysis of GH70 enzymes, overview) [Irague 2013]; three-dimensional enzyme molecular structure modeling, structure comparisons, overview. Role of peptide 460DYVHT464 in enzyme DSR-S linkage specificity, together with residue S512 it contributes to defining the +2 subsite topology, which may be critical for the enzyme regiospecificity. Molecular docking of sucrose in the active site of enzyme mutant DSR-S vardel DELTA4N [Irague 2013]; participation of Asp/Glu residues and His residues in both substrate binding and catalysis. The enzyme activity acidifies the reaction medium within 60 h [Ghai 2015]
Localisation in Leuconostoc mesenteroides: extracellular [Kobayashi 1980, Kobayashi 1976, Chellapandian 1998, Naessens 2005, Nigam 2006, Purama 2008a, Zhang 2008, Iliev 2008, Honorato 2009, Vettori 2012, Siddiqui 2013, Ghai 2015, Florez Guzman 2018]; cell wall (DsrP is anchoring to the cell wall) [Olvera 2007]; extracellular (DsrP is anchoring to the cell wall) [Olvera 2007]
Source tissue in Leuconostoc mesenteroides: culture medium [Rhee 1991, Kobayashi 1980, Kobayashi 1976, Suzuki 1975]; review of cultural conditions and nutritional requirements for the production of dextransucrase [Purama 2005]; optimizing of dextransucrase production [Contiero 2006]; commercial preparation [Erhardt 2008a, Seto 2008]; optimization of enzyme production in strain NRRL B-640. Sucrose, K2HPO4, yeast extract and beef extract show above 90% confidence levels for dextransucrase production and are considered as significant factors for optimization, modelling, overview [Purama 2008b]; correlation of cell growth with enzyme activity, overview [Eom 2007]; cell culture (dextransucrase is produced in a fermentation medium using cashew apple, Anacardium occidentale, juice as substrate, method evaluation, overview) [Honorato 2009]; cell culture (the dextransucrase from the organism shows maximum production with addition of 0.005% CaCl2, production method optimization, overview) [Qader 2008]; cell culture (optimization of culture conditions for dextransucrase production, optimum in a shaking flask culture at pH 5.4, 25°C, overview) [Purama 2009]; commercial preparation (purified enzyme) [Diez-Municio 2012]
Post-translational modification in Leuconostoc mesenteroides: glycoprotein [Bailey 1957, Rhee 1991]; glycoprotein (17% carbohydrate) [Kobayashi 1980]; proteolytic modification (change of molecular mass of the enzymeincubated for 60 days at room temperature. After storage, the 170000 Da dextransucrase precursor decreases in concentration as a consequence of proteolysis. Initially a mixture of the precursor and a 155000 Da form are found. After 60 days of incubation, the 155000 form is further digested to lower molecular mass species, particularly a 129000 Da form, which still retains dextransucrase activity) [Argueello-Morales 2005]; no glycoprotein (enzyme is not a glycoprotein) [Goyal 2007]
Variants in Leuconostoc mesenteroides: D511N (mutant protein shows no dextran formation) [Monchois 1997]; D513N (mutant enzyme shows reduced dextran formation) [Monchois 1997]; D551N (mutant protein shows no dextran formation) [Monchois 1997]; H161R (mutant protein retains a very low dextran synthesis activity) [Monchois 1997]; S455K (produces a glucan with 85% 6-linked glucopyranosyl residues) [Funane 2005]; T350K (produces a glucan with 85% 6-linked glucopyranosyl residues) [Funane 2005]; T350K/S455K (mutant enzyme exhibits a 10fold increase in glucosyltransferase activity over those of the parental DSRS-His6 and its T350K and S455K mutants) [Funane 2005]; T350K/S455K (produces adhesive, water-insoluble glucan with 77% 6-linked glucopyranosyl residues, 8% 3,6-linked glucopyranosyl residues and 4% 2,6-linked glucopyranosyl residues) [Funane 2005]; D533A (mutant enzyme with 2.3% of wild-type activity) [Ryu 2004]; D533N (complete suppression of dextran synthesis activity) [Ryu 2004]; D536A (mutant enzyme with 40.8% of wild-type activity) [Ryu 2004]; D536N (complete suppression of dextran synthesis activity) [Ryu 2004]; H643A (complete suppression of dextran synthesis activity) [Ryu 2004]; H643N (complete suppression of dextran synthesis activity) [Ryu 2004]; directed evolution of a B-742CB dextransucrase gene (dsrB742) that elaborates a novel extracellular dextransucrase gene (dsrB742ck) after ultrasoft X-ray irradiation, producing a dextransucrase of increased activity and synthesis of a highly branched dextran [Kang 2003]; rational deletions of the signal peptide, the beginning of the variable region and the last four repeats of the C-terminal end cause no loss of activity. The new variant successfully purified is remarkably stable. With a kcat of 584 per s, it is the most efficient recombinant glucansucrase described to date. The synthesized polymer possesses more than 95% of alpha-1,6 links, like the dextran produced by the native enzyme [Moulis 2006a]; co-immobilization of dextransucrase and dextranase on calcium alginate for the facilitated synthesis of isomalto-oligosaccharides, reaction scheme, method optimization, and modeling, overview [Erhardt 2008a]; construction of engineered enzyme variants for production of isomalto-oligosaccharides and dextrans of controlled molecular weight of about 10-40 kDa in a one-step process, method optimization, overview [Moulis 2008]; F196S (site-directed mutagenesis, the mutant DRN1 shows a higher expression level in Escherichia coli and increased activity compared to DSRB742) [Nam 2008]
Variants in Leuconostoc mesenteroides: K395T (site-directed mutagenesis, the mutant DRN3 shows a higher expression level in Escherichia coli and increased activity compared to DSRB742) [Nam 2008]; P980T (site-directed mutagenesis, the mutant DRN4 shows a lower expression level in Escherichia coli compared to DSRB742) [Nam 2008]; Y346N (site-directed mutagenesis, the mutant DRN2 shows a lower expression level in Escherichia coli compared to DSRB742) [Nam 2008]; construction of fourteen truncated forms of strain NRRL B512-F dextransucrase by N-, C- or N- plus C-terminal domain truncations, dextran binding properties of mutant enzymes, overview [Suwannarangsee 2007]; the partially purified native enzyme from strain PCSIR-4 is immobilized on alginate for application in the production of dextran from sucrose, method optimization, overview [Ul Qader 2007]; construction of constitutive mutants by chemical mutagenesis using ethyl methane sulfonate in strain Lm M281, overview [Iliev 2008]; D530N (site-directed mutagenesis, the mutant shows highly reduced activity compared to the wild-type enzyme) [Kang 2008]; D641N (site-directed mutagenesis, the mutant shows highly reduced activity compared to the wild-type enzyme) [Kang 2008]; E568Q (site-directed mutagenesis, the mutant shows highly reduced activity compared to the wild-type enzyme) [Kang 2008]; the enzyme is usable in the production of isomaltooligosaccharide, a promising dietary component with prebiotic effect, the long-chain IMOs are preferred to short chain ones owing to the longer persistence in the colon, optimization of synthesis of long-chain IMOs, alteration of the ratio of sucrose to maltose and the amount of each sugar, overview [Lee 2008]; construction of a truncated mutant of enzyme B-512F, the mutant shows sigmoidal shaped curves when the initial velocities are plotted against the concentration of added dextran. The increase in the reaction rate and the decrease in the sigmoidal curve with increasing dextran concentrations indicate that dextran binds at a noncatalytic or allosteric site to give a more active enzyme [Robyt 2008]; construction of a fusion enzyme DXSR of dextransucrase, encoded by gene dsrBCB4, and dextranase, encoded by gene dex2, for one-step synthesis of isomalto-oligosaccharides. DXSR shows 150% increased endo-dextranase activity and 98% decreased dextransucrase activity. The engineered recombinant mutant enzyme DXSR, a fusion of dextransucrase and dextranase, produces linear isomalto-oligosaccharides with DP2-DP10 using sucrose as a sole substrate. DXSR gives 30fold higher production of isomalto-oligosaccharides than that of an equal activity mixture of the two enzymes such as dextranase and dextransucrase [Kim 2009b]
Variants in Leuconostoc mesenteroides: optimization of culture conditions for high-level lactose-inducible expression of Leuconostoc mesenteroides dextransucrase in recombinant Escherichia coli strain BL 21(DE3), overview. Maximal activity of 60.18 U/ml from a fed-batch culture at 5 g/l lactose, added at an OD600 of 3.0, at 25°C for 7 h Leuconostoc mesenteroides [Zhang 2009b]; construction and optimal expression of a fusion enzyme DSXR having dextransucrase and dextranase activities, for optimization of protein expression, response surface methodology is used [Ryu 2010]; generation of diverse mutant enzymes using UV irradiation random mutagensis, mutant screeening, overview. Mutant KIBGE IB-22M20 exhibits 6.75fold increased dextransucrase activity compared to the wild-type enzyme [Siddiqui 2013]; immobilisation of the enzyme directly on a 27 MHz quartz crystal microbalance, QCM, plate, or on a dextran-acceptor-QCM plate, method evaluation and binding kinetics,overview. The enzymatic activity of DSase is not affected by immobilization, possibly due to the use of a long PEG spacer group. Typical frequency changes of the dextran-immobilized QCM as a function of time in response to the addition of DSase and sucrose substrate in 50 mM acetate buffer pH 5.2, 150 mM NaCl, and 1 mM CaCl2 at 25°C [Nihira 2011]; construction of two truncated derivative mutants DsrE563DCD2DGBD (DsrE563-1) and DsrE563DCD2DVR (DsrE563-2). Mutant DsrE563-1 with a deletion of 1620 amino acids from the C-terminus, and mutant DsrE563-2 with deletion of 1258 amino acids from the C-terminus and 349 amino acids from the N-terminus, are catalytically active synthesizing less-soluble dextran, mainly containing alpha-1,6 glucosidic linkage, the synthesized less-soluble dextran also has a branched alpha-1,3 linkage. Mutant DsrE563-2 shows 4.5fold higher dextransucrase activity than mutant DsrE563-1 and a higher acceptor reaction efficiency compared to the wild-type enzyme from Leuconostoc mesenteroides strain 512 FMCM when various mono- or disaccharides are used as acceptors [Kang 2013]; D306X (random mutagenesis) [Irague 2013]; D460A/H463S/T464L (site-directed mutagenesis) [Irague 2013]; D460M/H463Y/T464M/S512C (site-directed mutagenesis) [Irague 2013]; D460X (random mutagenesis) [Irague 2013]; F353T (random mutagenesis) [Irague 2013]; F353W (random mutagenesis) [Irague 2013]; F353X (random mutagenesis) [Irague 2013]; H463R/T464D/S512T (site-directed mutagenesis) [Irague 2013]; H463R/T464V/S512T (site-directed mutagenesis) [Irague 2013]
Variants in Leuconostoc mesenteroides: H463X (random mutagenesis) [Irague 2013]; screening of diverse mutants of the eight conserved residues that are determined to be important for enzyme activity, overview. Construction of enzyme mutant DSR-S vardel DELTA4N [Irague 2013]; N404X (random mutagenesis) [Irague 2013]; S512C (random mutagenesis) [Irague 2013]; S512X (random mutagenesis) [Irague 2013]; T464X (random mutagenesis) [Irague 2013]; W440X (random mutagenesis) [Irague 2013]; A670V (the mutation increases the percentage of alpha(1->3) linkages (9% at most) and decreases the percentage of alpha(1->6) linkages in the product) [Wang 2017]; D590A (the mutation introduces a decrease the percentage of alpha(1->3) linkage in the product) [Wang 2017]; E664K (the mutation introduces additional alpha(1->3) glycosidic linkages and also some additional alpha(1->2) glycosidic linkages, the mutation decreases the percentage of alpha(1->6) linkages in the product) [Wang 2017]; DSR-S1-DELTAV (residues 1-1425) and DSR-S2-DELTA(V) (residues 1-1279) are constructed by deleting partial YG repeats of domain V. DSR-S3-DELTA(V) (residues 1-1160), DSR-S-DELTA IV (residues 1-1124), and DSR-S-DELTA(B) (residues 1-1110) are constructed by deleting the relevant fragments from C-terminal ends. The truncation mutant DSR-S1-DELTA(A) (residues 1-1029) is constructed by deleting partial domain A while containing complete conserved Motif regions I. DSR-S2-DELTA(A) (residues 1-1022) is constructed by deleting partial domain A including conserved Motif regions I. DSRS3-DELTA(A) (residues 1-1000) is constructed by deleting more domain A fragment, allowing further investigation of the functions of C-terminal end domain. 102 amino acids of C-terminal end has no effect on dextran synthesis, but it will improve enzyme protein expression by deleting these amino acids. After further deletion, polysaccharidesynthesizing capability of dextransucrase will be inhibited. With the addition of maltose as postreceptors, truncated enzymes undergoes glycosylation reaction and transferred glucosyl from sucrose to acceptor effectively. By deleting the 417 amino acid fragment, its oligosaccharide synthesizing capability significantly increases. This is an effective way to make use of dextransucrase for prebiotic synthesis [Wang 2017]; N555Y (the mutation increases the percentage of alpha(1->3) linkages (9% at most) and decreases the percentage of alpha(1->6) linkages in the product) [Wang 2017]; Q1029K (the mutation has no significant effect on the linkage specificity) [Wang 2017]
Variants in Leuconostoc mesenteroides: Q666R (the mutation introduces a small amount of additional alpha(1->4) glycosidic linkages, the mutation decreases the percentage of alpha(1->6) linkages in the product) [Wang 2017]; S663N (the mutation increases the percentage of alpha(1->3) linkages (9% at most) and decreases the percentage of alpha(1->6) linkages in the product) [Wang 2017]; V553A (the mutation introduces a small amount of additional alpha(1->4) glycosidic linkages, the mutation decreased the production of alpha(1->3) linkage polysaccharides) [Wang 2017]; V556I (the mutation introduces a small amount of additional alpha(1->4) glycosidic linkages, the mutation decreased the production of alpha(1->3) linkage polysaccharides) [Wang 2017]; V665A (the mutation introduces a small amount of additional alpha(1->4) glycosidic linkages, the mutation decreases the percentage of alpha(1->6) linkages in the product) [Wang 2017]; W591G (the mutation introduces a decrease the percentage of alpha(1->3) linkage in the product) [Wang 2017]; a dextransucrase efficient in synthesizing oligosaccharides is designed. The truncation mutant DSR-S1-DELTAA (residues 1-3087 bp) by deleting the 1494 bp fragment of the C-terminal.The mutant enzyme (MW: 110 kDa) loses activity, when sucrose is used as only substrate. After adding an acceptor, DSR-S1-DELTAA is fully activated but with heavily impaired polysaccharide synthesis ability. The enzyme produces a large amount of oligosaccharides. DSR-S1-DELTAA shows transglycosylation for synthesizing more oligosaccharides of lower degree of polymerization (DP) with different acceptors, and it also improves the selection range of dextransucrase acceptor response to acceptors. The enzyme can be applied in glycodiversifcation studies [Li 2017]
Subunits in Leuconostoc mesenteroides: x * 48000, enzyme I, SDS-PAGE [Kobayashi 1976]; x * 65000, enzyme II, SDS-PAGE [Kobayashi 1986b]; monomer (1 * 69000, enzyme I, SDS-PAGE) [Kobayashi 1975]; monomer (1 * 79000, enzyme II, SDS-PAGE) [Kobayashi 1975]; dimer (2 * 64000-68000, SDS-PAGE after alkaline treatment, pH 10.5) [Yokoyama 1985]; x * 184000, the native enzyme is believed to be a trimer of two 63000 Da and one 59000 Da monomers, SDS-PAGE [Kim 1996]; x * 170000, nondenaturing SDS-PAGE [Park 2001]; x * 168600, calculation from nucleotide sequence [Park 2001]; x * 180000, SDS-PAGE [Purama 2008a]; the purified native enzyme shows multiple molecular forms on SDS-PAGE, however the same sample shows a single band on non-denaturing native-PAGE [Purama 2008a]; x * 170000, SDS-PAGE [Zhang 2008]; x * 167570, recombinant His6-tagged DsrX, sequence calculation [Yalin 2008]; x * 160586, DsrP, sequence calculation [Olvera 2007]; modelling of the C-terminal domain [Olvera 2007]; x * 240000, recombinant fusion protein DXSR, SDS-PAGE [Kim 2009b]; x * 221000, partially purified enzyme, SDS-PAGE [Siddiqui 2013]; x * 313300, about, sequence calculation, x * 132900, about, mutant DsrE563-1, x * 136800, about, mutant DsrE563-2, sequence calculation, sequence calculation, x * 128000-146000, purified mutant DsrE563-2 exists in multiple molecular forms, SDS-PAGE [Kang 2013]; the enzyme contains two catalytic domains (CD1 and CD2). The glucan-binding domain is important for both enzyme expression and dextransucrase activity [Kang 2013]; monomer [Florez Guzman 2018]
Molecular weight in Leuconostoc mesenteroides: the enzyme has two major forms: MW 177000 Da and MW 158000 Da [Miller 1986a]; 65000 Da (enzyme I and II, disc gel electrophoresis) [Kobayashi 1980]; 100000 Da (enzyme III, disc gel electrophoresis) [Kobayashi 1980]; 48000 Da (x * 48000, enzyme I, SDS-PAGE) [Kobayashi 1976]; 65000 Da (x * 65000, enzyme II, SDS-PAGE) [Kobayashi 1986b]; 69000 Da (1 * 69000, enzyme I, SDS-PAGE) [Kobayashi 1975]; 79000 Da (1 * 79000, enzyme II, SDS-PAGE) [Kobayashi 1975]; 130000-133000 Da (disc gel electrophoresis) [Yokoyama 1985]; 184000 Da (x * 184000, the native enzyme is believed to be a trimer of two 63000 Da and one 59000 Da monomers, SDS-PAGE) [Kim 1996]; 168600 Da (x * 168600, calculation from nucleotide sequence) [Park 2001]; 170000 Da (x * 170000, nondenaturing SDS-PAGE) [Park 2001]; 170000 Da [Naessens 2005]; 180000 Da [Kim 2008]; 180000 Da (x * 180000, SDS-PAGE) [Purama 2008a]; 170000 Da (x * 170000, SDS-PAGE) [Zhang 2008]; 167570 Da (x * 167570, recombinant His6-tagged DsrX, sequence calculation) [Yalin 2008]; 160586 Da (x * 160586, DsrP, sequence calculation) [Olvera 2007]; 240000 x * 240000, recombinant fusion protein DXSR, SDS-PAGE [Kim 2009b]; 221000 Da (x * 221000, partially purified enzyme, SDS-PAGE) [Siddiqui 2013]; 132900 Da (x * 313300, about, sequence calculation, x * 132900, about, mutant DsrE563-1, x * 136800, about, mutant DsrE563-2, sequence calculation, sequence calculation, x * 128000-146000, purified mutant DsrE563-2 exists in multiple molecular forms, SDS-PAGE) [Kang 2013]; 136800 Da (x * 313300, about, sequence calculation, x * 132900, about, mutant DsrE563-1, x * 136800, about, mutant DsrE563-2, sequence calculation, sequence calculation, x * 128000-146000, purified mutant DsrE563-2 exists in multiple molecular forms, SDS-PAGE) [Kang 2013]; 313300 Da (x * 313300, about, sequence calculation, x * 132900, about, mutant DsrE563-1, x * 136800, about, mutant DsrE563-2, sequence calculation, sequence calculation, x * 128000-146000, purified mutant DsrE563-2 exists in multiple molecular forms, SDS-PAGE) [Kang 2013]; 170100 Da (calculation from sequence) [Florez Guzman 2018]

References:
[Bailey 1957] Bailey, R.W.; Barker, S.A.; Bourne, E.J.; Stacey, M. Immunopolysaccharides. Part VI. The isolation and properties of the dextransucrase of Betacoccus arabinosaceous (1957), J. Chem. Soc., 1957, 3530-3536.
[Rhee 1991] Rhee, S.H.; Lee, C.H. Properties of dextransucrase from Leuconostoc mesenteroides (1991), J. Microbiol. Biotechnol., 1, 176-181.
[Miller 1986a] Miller, A.W.; Eklund, S.H.; Robyt, J.F. Milligram to gram scale purification and characterization of dextransucrase from Leuconostoc mesenteroides NRRL B-512F (1986), Carbohydr. Res., 147, 119-133.
[Kobayashi 1980] Kobayashi, M.; Matsuda, K. Characterization of the multiple forms and main component of dextransucrase from Leuconostoc mesenteroides NRRL B-512F (1980), Biochim. Biophys. Acta, 614, 46-62.
[Kobayashi 1976] Kobayashi, M.; Matsuda, K. Purification and properties of the extracellular dextransucrase from Leuconostoc mesenteroides NRRL B-1299 (1976), J. Biochem., 79, 1301-1308.
[Suzuki 1975] Suzuki, D.; Kobayashi, T. Purification of dextransucrase and branching factor in dextran synthesis (1975), Agric. Biol. Chem., 39, 557-558.
[Kobayashi 1986b] Kobayashi, M.; Mihara, K.; Matsuda, K. Dextransucrase from Leuconostoc mesenteroides NRRL B-512F: Characterization of the enzyme bound to Sephadex gel (1986), Agric. Biol. Chem., 50, 551-556.
[Kobayashi 1975] Kobayashi, M.; Matsuda, K. Purification and characterization of two activities of the intracellular dextransucrase from Leuconostoc mesenteroides NRRL B-1299 (1975), Biochim. Biophys. Acta, 397, 69-79.
[Yokoyama 1985] Yokoyama, I.; Kobayashi, M.; Matsuda, K. Purification of the dimeric form of dextransucrase from Leuconostoc mesenteroides strains NRRL B-146 and B-1375 (1985), Agric. Biol. Chem., 49, 1385-1391.
[Kim 1996] Kim, D.; Robyt, J.F. Properties and uses of dextransucrases elaborated by a new class of Leuconostoc mesenteroides mutants (1996), Prog. Biotechnol., 12, 125-144.
[Park 2001] Park, M.R.; Ryu, H.J.; Kim, D.; Choe, J.Y.; Robyt, J.F. Characterization of Leuconostoc mesenteroides B-742CB dextransucrase expressed in Escherichia coli (2001), J. Microbiol. Biotechnol., 11, 628-635.
[Chellapandian 1998] Chellapandian, M.; Larios, C.; Sanchez-Gonzalez, M.; Lopez-Munguia, A. Production and properties of a dextransucrase from Leuconostoc mesenteroides IBT-PQ isolated from 'pulque', a traditional Aztec alcoholic beverage (1998), J. Ind. Microbiol. Biotechnol., 21, 51-56.
[Monchois 1997] Monchois, V.; Remaud-Simeon, M.; Russell, R.R.B.; Monsan, P.; Willemot, R.M. Characterization of Leuconostoc mesenteroides NRRL B-512F dextransucrase (DSRS) and identification of amino-acid residues playing a key role in enzyme activity (1997), Appl. Microbiol. Biotechnol., 48, 465-472.
[Funane 2005] Funane, K.; Ishii, T.; Ono, H.; Kobayashi, M. Changes in linkage pattern of glucan products induced by substitution of Lys residues in the dextransucrase (2005), FEBS Lett., 579, 4739-4745.
[Ryu 2004] Ryu, H.J.; Kim, D.; Seo, E.S.; Kang, H.K.; Lee, J.H.; Yoon, S.H.; Cho, J.Y.; Robyt, J.F.; Kim, D.W.; Chang, S.S.; Kim, S.H.; Kimura, A. Identification of amino-acids residues for key role in dextransucrase activity of Leuconostoc mesenteroides B-742CB (2004), J. Microbiol. Biotechnol., 14, 1075-1080.
[Kang 2003] Kang, H.K.; Seo, E.S.; Robyt, J.F.; Kim, D. Directed evolution of a dextransucrase for increased constitutive activity and the synthesis of a highly branched dextran (2003), J. Mol. Catal. B, 26, 167-176.
[Argueello-Morales 2005] Argueello-Morales, M.; Sanchez-Gonzalez, M.; Canedo, M.; Quirasco, M.; Farres, A.; Lopez-Munguia, A. Proteolytic modification of Leuconostoc mesenteroides B-512F dextransucrase (2005), Antonie van Leeuwenhoek, 87, 131-141.
[Moulis 2006a] Moulis, C.; Arcache, A.; Escalier, P.C.; Rinaudo, M.; Monsan, P.; Remaud-Simeon, M.; Potocki-Veronese, G. High-level production and purification of a fully active recombinant dextransucrase from Leuconostoc mesenteroides NRRL B-512F (2006), FEMS Microbiol. Lett., 261, 203-210.
[Purama 2005] Purama, R.K.; Goyal, A. Dextransucrase production by Leuconostoc mesenteroides (2005), Indian J. Microbiol., 45, 89-101.
[Naessens 2005] Naessens, M.; Cerdobbel, A.; Soetaert, W.; Vandamme, E.J. Leuconostoc dextransucrase and dextran: Production, properties and applications (2005), J. Chem. Technol. Biotechnol., 80, 845-860.
[Goyal 2007] Goyal, A.; Tyagi, D.P.; Katiyar, S.S. Identification of a single and non-essential cysteine residue in dextransucrase of Leuconostoc mesenteroides NRRL B-512F (2007), J. Enzyme Inhib. Med. Chem., 22, 111-113.
[Nigam 2006] Nigam, M.; Goyal, A.; Katiyar, S.S. High yield purification of dextransucrase from Leuconostoc mesenteroides NRRL B-512F by phase partitioning (2006), J. Food Biochem., 30, 12-20.
[Contiero 2006] Contiero, J.; Cortezi, M.; Marconato, J.C.; Franchetti, S.M.; Monti, R. Dextran synthesis by dextransucrase Leuconostoc mesenteroides FT 045 B (2006), Res. J. Biotechnol., 1, 22-27.
[Erhardt 2008a] Erhardt, F.A.; Kuegler, J.; Chakravarthula, R.R.; Joerdening, H.J. Co-Immobilization of dextransucrase and dextranase for the facilitated synthesis of isomalto-oligosaccharides: Preparation, characterization and modeling (2008), Biotechnol. Bioeng., 100, 673-683.
[Kim 2008] Kim, M.; Day, D.F. Optimization of oligosaccharide synthesis from cellobiose by dextransucrase (2008), Appl. Biochem. Biotechnol., 148, 189-198.
[Moulis 2008] Moulis, C.; Medina, G.V.; Suwannarangsee, S.; Monsan, P.; Remaud-Simeon, M.; Potocki-Veronese, G. One-step synthesis of isomalto-oligosaccharide syrups and dextrans of controlled size using engineered dextransucrase (2008), Biocatal. Biotransform., 26, 141-151.
[Purama 2008a] Purama, R.K.; Goyal, A. Identification, effective purification and functional characterization of dextransucrase from Leuconostoc mesenteroides NRRL B-640 (2008), Biores. Technol., 99, 3635-3642.
[Purama 2008b] Purama, R.K.; Goyal, A. Screening and optimization of nutritional factors for higher dextransucrase production by Leuconostoc mesenteroides NRRL B-640 using statistical approach (2008), Biores. Technol., 99, 7108-7114.
[Nam 2008] Nam, S.H.; Ko, E.A.; Jang, S.S.; Kim, d.o..W.; Kim, S.Y.; Hwang, D.S.; Kim, D. Maximization of dextransucrase activity expressed in E. coli by mutation and its functional characterization (2008), Biotechnol. Lett., 30, 135-143.
[Zhang 2008] Zhang, H.; Hu, Y.; Zhu, C.; Zhu, B.; Wang, Y. Cloning, sequencing and expression of a dextransucrase gene (dexYG) from Leuconostoc mesenteroides (2008), Biotechnol. Lett., 30, 1441-1446.
[Seto 2008] Seto, H.; Kawakita, H.; Ohto, K.; Harada, H.; Inoue, K. Novel carbonyl-group-containing dextran synthesis by pyranose-2-oxidase and dextransucrase (2008), Carbohydr. Res., 343, 2417-2421.
[Suwannarangsee 2007] Suwannarangsee, S.; Moulis, C.; Potocki-Veronese, G.; Monsan, P.; Remaud-Simeon, M.; Chulalaksananukul, W. Search for a dextransucrase minimal motif involved in dextran binding (2007), FEBS Lett., 581, 4675-4680.
[Eom 2007] Eom, H.J.; Seo, D.M.; Han, N.S. Selection of psychrotrophic Leuconostoc spp. producing highly active dextransucrase from lactate fermented vegetables (2007), Int. J. Food Microbiol., 117, 61-67.
[Ul Qader 2007] Ul Qader, S.A.; Aman, A.; Syed, N.; Bano, S.; Azhar, A. Characterization of dextransucrase immobilized on calcium alginate beads from Leuconostoc mesenteroides PCSIR-4 (2007), Ital. J. Biochem., 56, 158-162.
[Iliev 2008] Iliev, I.; Vassileva, T.; Ignatova, C.; Ivanova, I.; Haertle, T.; Monsan, P.; Chobert, J.M. Gluco-oligosaccharides synthesized by glucosyltransferases from constitutive mutants of Leuconostoc mesenteroides strain Lm 28 (2008), J. Appl. Microbiol., 104, 243-250.
[Yalin 2008] Yalin, Y.; Jin, L.; Jianhua, W.; Da, T.; Zigang, T. Expression and characterization of dextransucrase gene dsrX from Leuconostoc mesenteroides in Escherichia coli (2008), J. Biotechnol., 133, 505-512.
[Kang 2008] Kang, H.K.; Kim, Y.M.; Kim, D.M. Functional, genetic, and bioinformatic characterization of dextransucrase (DSRBCB4) gene in Leuconostoc mesenteroides B-1299CB4 (2008), J. Microbiol. Biotechnol., 18, 1050-1058.
[Lee 2008] Lee, M.S.; Cho, S.K.; Eom, H.J.; Kim, S.Y.; Kim, T.J.; Han, N.S. Optimized substrate concentrations for production of long-chain isomaltooligosaccharides using dextransucrase of Leuconostoc mesenteroides B-512F (2008), J. Microbiol. Biotechnol., 18, 1141-1145.
[Olvera 2007] Olvera, C.; Fernandez-Vazquez, J.L.; Ledezma-Candanoza, L.; Lopez-Munguia, A. Role of the C-terminal region of dextransucrase from Leuconostoc mesenteroides IBT-PQ in cell anchoring (2007), Microbiology, 153, 3994-4002.
[Robyt 2008] Robyt, J.F.; Yoon, S.H.; Mukerjea, R. Dextransucrase and the mechanism for dextran biosynthesis (2008), Carbohydr. Res., 343, 3039-3048.
[Kim 2009b] Kim, Y.; Seo, M.; Kang, H.; Atsuo, K.; Kim, D. Construction of a fusion enzyme of dextransucrase and dextranase: application for one-step synthesis of isomalto-oligosaccharides (2009), Enzyme Microb. Technol., 44, 159-164.
[Nam 2009] Nam, S.; Moon, Y.; Kang, J.; Kim, Y.; Robyt, J.; Kim, D. Synthesis, structural analysis and application of novel acarbose-fructoside using levansucrase (2009), Enzyme Microb. Technol., 45, 247-252.
[Honorato 2009] Honorato, T.; Rodrigues, S. Dextransucrase stability in cashew apple juice (2009), Food Bioproc. Technol., 3, 105-110.
[Qader 2008] Qader, S.; Aman, A.; Bano, S.; Syed, N.; Azhar, A. Role of calcium ions and temperature on dextransucrase production (2008), Indian J. Biotechnol., 7, 404-406.
[Zhang 2009b] Zhang, H.; Mao, X.; Wang, Y.; Hu, X. Optimization of culture conditions for high-level expression of dextransucrase in Escherichia coli (2009), J. Food Agric. Environ., 7, 75-78.
[Purama 2009] Purama, R.; Goyal, A. Optimization of conditions of Leuconostoc mesenteroides NRRL B-640 for production of a dextransucrase and its assay (2009), J. Food Biochem., 33, 218-231.
[Ryu 2010] Ryu, H.; Jin, X.; Lee, J.; Woo, H.; Kim, Y.; Kim, G.; Seo, E.; Kang, H.; Kim, J.; Cho, D.; Kimura, A.; Kim, D. Optimal expression and characterization of a fusion enzyme having dextransucrase and dextranase activities (2010), Enzyme Microb. Technol., 47, 212-215.
[Vettori 2012] Vettori, M.; Franchetti, S.; Contiero, J. Structural characterization of a new dextran with a low degree of branching produced by Leuconostoc mesenteroides FT045B dextransucrase (2012), Carbohydr. Polym., 88, 1440-1444.
[Siddiqui 2013] Siddiqui, N.N.; Aman, A.; Qader, S.A. Mutational analysis and characterization of dextran synthesizing enzyme from wild and mutant strain of Leuconostoc mesenteroides (2013), Carbohydr. Polym., 91, 209-216.
[Purama 2010] Purama, R.K.; Agrawal, M.; Goyal, A. Stabilization of dextransucrase from Leuconostoc mesenteroides NRRL B-640 (2010), Indian J. Microbiol., 50 Suppl 1, 57-61.
[Nihira 2011] Nihira, T.; Mori, T.; Asakura, M.; Okahata, Y. Kinetic studies of dextransucrase enzyme reactions on a substrate- or enzyme-immobilized 27 MHz quartz crystal microbalance (2011), Langmuir, 27, 2107-2111.
[Kang 2013] Kang, H.K.; Ko, E.A.; Kim, J.H.; Kim, D. Molecular cloning and characterization of active truncated dextransucrase from Leuconostoc mesenteroides B-1299CB4 (2013), Bioprocess Biosyst. Eng., 36, 857-865.
[Diez-Municio 2012] Diez-Municio, M.; Herrero, M.; Jimeno, M.L.; Olano, A.; Moreno, F.J. Efficient synthesis and characterization of lactulosucrose by Leuconostoc mesenteroides B?512F dextransucrase (2012), J. Agric. Food Chem., 60, 10564-10571.
[Irague 2013] Irague, R.; Tarquis, L.; Andre, I.; Moulis, C.; Morel, S.; Monsan, P.; Potocki-Veronese, G.; Remaud-Simeon, M. Combinatorial engineering of dextransucrase specificity (2013), PLoS ONE, 8, e77837.
[Ghai 2015] Ghai, K.; Batta, S.; Kocher, G.; Gupta, A. Production, partial purification and kinetic characterization of dextransucrase from Leuconostoc mesenteroides in relation to dextran problem in sugarcane (2015), Sugar Tech., 17, 162-172.
[Florez Guzman 2018] Florez Guzman, G.Y.; Hurtado, G.B.; Ospina, S.A. New dextransucrase purification process of the enzyme produced by Leuconostoc mesenteroides IBUN 91.2.98 based on binding product and dextranase hydrolysis (2018), J. Biotechnol., 265, 8-14 .
[Wang 2017] Wang, C.; Zhang, H.B.; Li, M.Q.; Hu, X.Q.; Li, Y. Functional analysis of truncated and site-directed mutagenesis dextransucrases to produce different type dextrans (2017), Enzyme Microb. Technol., 102, 26-34 .
[Li 2017] Li, Q.P.; Wang, C.; Zhang, H.B.; Hu, X.Q.; Li, R.H.; Hua, J.H. Designing of a novel dextransucrase efficient in synthesizing oligosaccharides (2017), Int. J. Biol. Macromol., 95, 696-703 .